Garcinone C attenuates RANKL-induced osteoclast differentiation and oxidative stress by activating Nrf2/HO-1 and inhibiting the NF-kB signaling pathway
PMC10850749

Text mining of the figure suggests these Homo sapiens genes: NFATC1, MMP9, CTSK
